Scrt1 (MGI:MGI:2176606)
GO-CAM causal activity model. Organism: Mus musculus.

Annotated activities:
- Scrt1 acts causally upstream of or within negative regulation of transcription by RNA polymerase II [PMID 23434913]
- Scrt1 acts causally upstream of or within regulation of neuron migration [PMID 23434913]
Other statements:
- Scrt1 (located in nucleus) [PMID 23434913]